# 27-Hydroxycholesterol
Organism: Homo sapiens

Receptors in cell-cell communication lists:
1. GPR183 (G protein-coupled receptor 183): listed by MEBOCOST, MetaLinksDB; metabolite receptor; metabolite activation
2. NR1H2 (Oxysterols receptor LXR-beta): listed by MEBOCOST, MetaLinksDB; metabolite receptor; metabolite activation
3. NR1H3 (Oxysterols receptor LXR-alpha): listed by MEBOCOST, MetaLinksDB; metabolite nuclear receptor; metabolite activation; metabolite binding; score 453
4. ESR1 (Estrogen receptor): listed by MEBOCOST; metabolite nuclear receptor; PMID 33408073